Organism: Homo sapiens

Regulation collected from pathway and interaction resources:
1. BECN1 (Beclin-1) activates [this gene product] [BioGRID, HINT, InnateDB, IntAct, Lit-BM-17, REACH, SPIKE; PMID 16390869, 23315026, 36042481, 16179260, 17438366, 18628207, 18843052, 19050071, 19270696, 19379691, 19713971, 20562859, 20711182, 21936852, 23316280, 23332761, 23364696, 23954414, 24034250, 24056303, 24472739, 24785657, 25490155, 25594178, 26496610, 26783301, 27398911, 27513923, 28757208, 33422265, 35271311, 23974797, 24980959, 24980960, 25825496, 25906440, 28128446, 19172397]
2. PIK3R4 (Phosphoinositide 3-kinase regulatory subunit 4) activates [this gene product] [HINT, HPRD, InnateDB, KEGG, PhosphoPoint, REACH, SIGNOR, SPIKE, Wang; PMID 18957027, 20562859, 21575909, 24785657, 24849286, 28757208, 32707033, 33692360, 35271311, 7628435, 8999962, 34121209, 27411398]
3. ATG14 (Beclin 1-associated autophagy-related key regulator) activates [this gene product] [HINT, InnateDB, IntAct, SIGNOR; PMID 18843052, 19050071, 20562859, 22493499, 23332761, 24785657, 25490155, 28757208, 33422265, 33961781, 35271311, 19270693]
4. CDK1 (Cyclin-dependent kinase 1) inhibits [this gene product] [PhosphoSite, REACH, RLIMS-P, SIGNOR, SPIKE, Sparser, iPTMnet; PMID 20513426, 26108642, 27680387, 28409123, 28858266, 30572663, 30662557, 32516310, 34093198]
5. UVRAG (UV radiation resistance-associated gene protein) activates [this gene product] [HINT, InnateDB, IntAct, SIGNOR; PMID 18843052, 20562859, 22493499, 24056303, 24785657, 24849286, 25490155, 34386498, 35271311]
6. RUBCN (Run domain Beclin-1-interacting and cysteine-rich domain-containing protein) inhibits [this gene product] [HINT, InnateDB, IntAct, SIGNOR, SPIKE; PMID 20562859, 21062745, 33961781, 35271311, 22423967, 19270693]
7. CDK5 (Cyclin-dependent kinase 5) inhibits [this gene product] [PhosphoSite, REACH, SIGNOR, SPIKE, Sparser, iPTMnet; PMID 20513426, 26108642, 27680387, 28858266, 30662557]
8. NRBF2 (Nuclear receptor-binding factor 2) inhibits (majority of sources) or activates [this gene product] [HINT, IntAct, KEGG, SIGNOR; PMID 20562859, 24785657, 24849286, 33961781, 28059666]
9. ULK1 (Serine/threonine-protein kinase ULK1) activates [this gene product] [PhosphoSite, REACH, SIGNOR, Sparser; PMID 26826398, 29057166, 30767700, 33200929, 29671878]
10. ATG101+ATG13+RB1CC1+ULK1+ULK2 complex activates [this gene product] [SPIKE; PMID 17595159]
11. CUL3+RBX1+SKP1 complex inhibits [this gene product] [SIGNOR; PMID 26687681]
12. KLHL20 (Kelch-like protein 20) inhibits [this gene product] [SIGNOR; PMID 26687681]
13. PRKD1 (Serine/threonine-protein kinase D1) activates [this gene product] [RLIMS-P, SIGNOR; PMID 22095288]
14. RAB5A (Ras-related protein Rab-5A) activates [this gene product] [HINT, KEGG-MEDICUS; PMID 33692360]
15. RAB7A (Ras-related protein Rab-7a) activates [this gene product] [SIGNOR; PMID 14617358]
16. SH3GLB1 (Endophilin-B1) activates [this gene product] [SPIKE; PMID 17891140]
17. SRC (Proto-oncogene tyrosine-protein kinase Src) activates [this gene product] [SIGNOR; PMID 24582588]
18. Signalling regulators without a cited paper, each activates [this gene product]: BECN2 [KEGG]; CAMKK2 [PhosphoNetworks, Wang]; EPM2A+NHLRC1, RAB5B, RAB5C [KEGG-MEDICUS]; RBSN [Wang]
19. Signalling regulators without a cited paper, each acts on [this gene product]: ULK2, ULK3 [PhosphoSite]
20. AR (Androgen receptor) regulates transcription of [this gene product] [HTRIdb; PMID 20610535]
21. FOXP3 (Forkhead box protein P3) regulates transcription of [this gene product] [HTRIdb; PMID 20554955]
22. MYC (Myc proto-oncogene protein) induces transcription of [this gene product] [DoRothEA-A, HTRI, HTRIdb, RegNetwork, TRED, DoRothEA confidence A; PMID 12747840]
23. hsa-miR-149 targets the mRNA of [this gene product] [ncRDeathDB; PMID 23622248]
24. hsa-miR-149* targets the mRNA of [this gene product] [ncRDeathDB; PMID 23622248]
25. hsa-miR-21 targets the mRNA of [this gene product] [ncRDeathDB; PMID 23834154]
26. hsa-miR-21* targets the mRNA of [this gene product] [ncRDeathDB; PMID 23834154]
27. hsa-miR-340-5p targets the mRNA of [this gene product] [miRTarBase; PMID 32207410]
28. hsa-miR-9-3p targets the mRNA of [this gene product] [ncRDeathDB; PMID 25487826]
29. hsa-miR-96 targets the mRNA of [this gene product] [ncRDeathDB; PMID 22135297]
30. hsa-miR-96-3p targets the mRNA of [this gene product] [ncRDeathDB; PMID 22135297]
31. Small molecules without a cited paper, each acts on [this gene product]: 53235510, 56649450 [CancerDrugsDB]
32. Phosphorylation at Thr159 by CDK1 [PhosphoSite, REACH, RLIMS-P, SIGNOR, Sparser; PMID 20513426, 26108642, 27680387, 28409123, 28858266, 30572663, 30662557, 32516310, 34093198]; CDK5 [PhosphoSite, REACH, SIGNOR, Sparser; PMID 20513426, 26108642, 27680387, 28858266, 30662557]
33. Phosphorylation at Ser249 by ULK1 [PhosphoSite, REACH, Sparser; PMID 26826398, 29057166, 30767700, 33200929]; ULK3 [PhosphoSite]; ULK2 [PhosphoSite]
34. Phosphorylation at Thr668 by CDK5 [PhosphoSite, REACH, SIGNOR, Sparser; PMID 20513426, 28858266, 30662557]
35. Phosphorylation at Thr677 by PRKD1 [RLIMS-P, SIGNOR; PMID 22095288]
36. Binding partners, no direction known: CLPTM1L [SPIKE; PMID 20562859]; MAP1LC3C [ELM, SPIKE; PMID 30767700, 20562859]; YWHAG [DOMINO, HINT, HPRD, IntAct, SPIKE; PMID 15324660, 17353931, 33961781, 36931259, 17145710]

Intercellular roles and location: intracellular, receptor
SIGNOR pathways: Autophagy

Target: PIK3C3
Identifier: Q8NEB9
Protein name: Phosphatidylinositol 3-kinase catalytic subunit type 3